One subsystem of Haiman2020 Functional enzyme states in the E.coli glycolytic proteome metabolic model (BioModels MODEL2012150003), a genome-scale metabolic model of Escherichia coli: 3 reactions and 1 gene.

1. Glucose-6-phosphateisomerase,glycosome
   E_PGI + D-Glucose-6-phosphate <-> E_PGI_c_g6p  (cytosol)
   Genes: b4025

2. Glucose-6-phosphateisomerase,glycosome
   E_PGI_c_g6p <-> E_PGI_c_f6p  (cytosol)
   Genes: b4025

3. PGI2
   E_PGI_c_f6p <-> E_PGI + D-Fructose-6-phosphate  (cytosol)
   Genes: b4025

Subsystem: PGI enzyme module reactions